EGFR tyrosine kinase inhibitor resistance - Homo sapiens (human)
KEGG pathway hsa01521
Organism: Homo sapiens (human) (Eukaryotes > Animals > Mammals > Primates)
Class: Human Diseases > Drug resistance: antineoplastic

EGFR is a tyrosine kinase that participates in the regulation of cellular homeostasis. EGFR also serves as a stimulus for cancer growth. EGFR gene mutations and protein overexpression, both of which activate down- stream pathways, are associated with cancers, especially lung cancer. Several tyrosine kinase inhibitor (TKI) therapies against EGFR are currently administered and are initially effective in cancer patients who have EGFR mutations or aberrant activation of EGFR. However, the development of TKI resistance is common and results in the recurrence of tumors. Studies over the last decade have identified mechanisms that drive resistance to EGFR TKI treatment. Most outstanding mechanisms are: the secondary EGFR mutation (T790M), activation of alternative pathways (c-Met, HGF, AXL), aberrance of the downstream pathways (K-RAS mutations, loss of PTEN), impairment of the EGFR-TKIs-mediated apoptosis pathway (BCL2-like 11/BIM deletion polymorphism), histologic transformation, etc.

[Interactions and regulation]
Key: -> activation, -| inhibition, => induced expression, =| repressed expression, --- binding, -+- dissociation, ..> indirect effect, -/- lost interaction, ... state change.
EGF -> EGFR; the complex of ERBB2 + EGFR; the complex of EGFR + ERBB3
the complex of ERBB2 + EGFR -> JAK1/JAK2; SRC; GAB1; PLCG1/PLCG2; SHC2 group (SHC2, SHC4, SHC3, SHC1)
SRC -> STAT3 (phosphorylation)
JAK1/JAK2 -> STAT3 (phosphorylation)
STAT3 --- STAT3
GAB1 -> PIK3CA group (PIK3CA, PIK3CB, PIK3CD, PIK3R1, PIK3R2, PIK3R3, P3R3URF-PIK3R3)
PIK3CA group -> Phosphatidylinositol-3,4,5-trisphosphate
Phosphatidylinositol-3,4,5-trisphosphate -> AKT3/AKT1/AKT2
AKT3/AKT1/AKT2 -> MTOR (phosphorylation)
AKT3/AKT1/AKT2 -| BAD; GSK3B; FOXO3 (phosphorylation)
FOXO3 => BCL2L11
MTOR -> RPS6KB1/RPS6KB2 (phosphorylation)
MTOR -| EIF4EBP1 (phosphorylation)
RPS6KB1/RPS6KB2 -> RPS6
EIF4EBP1 -| EIF4E/EIF4E1B/EIF4E2
SHC2 group -> GRB2
GRB2 -> SOS1/SOS2
SOS1/SOS2 -> HRAS/KRAS/NRAS
HRAS/KRAS/NRAS -> ARAF/RAF1/BRAF
ARAF/RAF1/BRAF -> MAP2K1/MAP2K2 (phosphorylation)
MAP2K1/MAP2K2 -> MAPK1/MAPK3 (phosphorylation)
MAPK1/MAPK3 -| BCL2L11 (phosphorylation)
BCL2L11 -> BAX
BCL2L11 -| BCL2L1; BCL2
BCL2L1 -| BAX
BCL2 -| BAX
PLCG1/PLCG2 -> Diacylglycerol
Diacylglycerol -> PRKCA/PRKCB/PRKCG
PRKCA/PRKCB/PRKCG -> ARAF/RAF1/BRAF (indirect effect)
EGFR -> JAK1/JAK2; SRC; GAB1; PLCG1/PLCG2; SHC2 group
the complex of EGFR + ERBB3 -> JAK1/JAK2; SRC; GAB1; PLCG1/PLCG2; SHC2 group
TGFA -> EGFR; the complex of ERBB2 + EGFR; the complex of EGFR + ERBB3
Gefitinib (JP19/USAN/INN) -| EGFR (missing interaction)
Erlotinib (INN) -| EGFR (missing interaction)
NRG1/NRG2 -> the complex of EGFR + ERBB3; the complex of ERBB3 + ERBB2
the complex of ERBB3 + ERBB2 -> JAK1/JAK2; SRC; GAB1; PLCG1/PLCG2; SHC2 group
PTEN -| Phosphatidylinositol-3,4,5-trisphosphate (missing interaction)
HGF -> the complex of MET + ERBB3; MET
MET -> ERBB3 (phosphorylation)
MET -> JAK1/JAK2; SRC; GAB1; PLCG1/PLCG2; SHC2 group
the complex of MET + ERBB3 -> JAK1/JAK2; SRC; GAB1; PLCG1/PLCG2; SHC2 group
IGF1 -> IGF1R
IGF1R -> JAK1/JAK2; SRC; GAB1; PLCG1/PLCG2; SHC2 group
VEGFA -> KDR
KDR -> JAK1/JAK2; SRC; GAB1; PLCG1/PLCG2; SHC2 group
PDGFA group (PDGFA, PDGFB, PDGFC, PDGFD) -> PDGFRA/PDGFRB
PDGFRA/PDGFRB -> JAK1/JAK2; SRC; GAB1; PLCG1/PLCG2; SHC2 group
NF1 -| HRAS/KRAS/NRAS (missing interaction)
FGF2 -> FGFR3/FGFR2
FGFR3/FGFR2 -> JAK1/JAK2; SRC; GAB1; PLCG1/PLCG2; SHC2 group
GAS6 -> AXL
AXL -> JAK1/JAK2; SRC; GAB1; PLCG1/PLCG2; SHC2 group
IL6 -> IL6R
IL6R -> JAK1/JAK2; SRC; GAB1; PLCG1/PLCG2; SHC2 group

[Genes]
AKT3 (10000): AKT serine/threonine kinase 3 [K04456; EC 2.7.11.1]
BCL2L11 (10018): BCL2 like 11 [K16341]
P3R3URF-PIK3R3 (110117499): P3R3URF-PIK3R3 readthrough [K02649]
EGF (1950): epidermal growth factor [K04357]
EGFR (1956): epidermal growth factor receptor [K04361; EC 2.7.10.1]
EIF4E (1977): eukaryotic translation initiation factor 4E [K03259]
EIF4EBP1 (1978): eukaryotic translation initiation factor 4E binding protein 1 [K07205]
ERBB2 (2064): erb-b2 receptor tyrosine kinase 2 [K05083; EC 2.7.10.1]
ERBB3 (2065): erb-b2 receptor tyrosine kinase 3 [K05084; EC 2.7.10.1]
AKT1 (207): AKT serine/threonine kinase 1 [K04456; EC 2.7.11.1]
AKT2 (208): AKT serine/threonine kinase 2 [K04456; EC 2.7.11.1]
FGF2 (2247): fibroblast growth factor 2 [K18497]
FGFR3 (2261): fibroblast growth factor receptor 3 [K05094; EC 2.7.10.1]
FGFR2 (2263): fibroblast growth factor receptor 2 [K05093; EC 2.7.10.1]
FOXO3 (2309): forkhead box O3 [K09408]
MTOR (2475): mechanistic target of rapamycin kinase [K07203; EC 2.7.11.1]
EIF4E1B (253314): eukaryotic translation initiation factor 4E family member 1B [K03259]
GAB1 (2549): GRB2 associated binding protein 1 [K09593]
SHC2 (25759): SHC adaptor protein 2 [K06279, K17447]
GAS6 (2621): growth arrest specific 6 [K05464]
GRB2 (2885): growth factor receptor bound protein 2 [K04364]
GSK3B (2932): glycogen synthase kinase 3 beta [K03083; EC 2.7.11.26]
HGF (3082): hepatocyte growth factor [K05460]
NRG1 (3084): neuregulin 1 [K05455]
HRAS (3265): HRas proto-oncogene, GTPase [K02833]
IGF1 (3479): insulin like growth factor 1 [K05459]
IGF1R (3480): insulin like growth factor 1 receptor [K05087; EC 2.7.10.1]
IL6 (3569): interleukin 6 [K05405]
IL6R (3570): interleukin 6 receptor [K05055]
ARAF (369): A-Raf proto-oncogene, serine/threonine kinase [K08845; EC 2.7.11.1]
JAK1 (3716): Janus kinase 1 [K11217; EC 2.7.10.2]
JAK2 (3717): Janus kinase 2 [K04447; EC 2.7.10.2]
KDR (3791): kinase insert domain receptor [K05098; EC 2.7.10.1]
KRAS (3845): KRAS proto-oncogene, GTPase [K07827]
SHC4 (399694): SHC adaptor protein 4 [K06279, K17449]
MET (4233): MET proto-oncogene, receptor tyrosine kinase [K05099; EC 2.7.10.1]
NF1 (4763): neurofibromin 1 [K08052]
NRAS (4893): NRAS proto-oncogene, GTPase [K07828]
PDGFA (5154): platelet derived growth factor subunit A [K04359]
PDGFB (5155): platelet derived growth factor subunit B [K04359, K17386]
PDGFRA (5156): platelet derived growth factor receptor alpha [K04363; EC 2.7.10.1]
PDGFRB (5159): platelet derived growth factor receptor beta [K05089; EC 2.7.10.1]
PIK3CA (5290): phosphatidylinositol-4,5-bisphosphate 3-kinase catalytic subunit alpha [K00922; EC 2.7.1.153]
PIK3CB (5291): phosphatidylinositol-4,5-bisphosphate 3-kinase catalytic subunit beta [K00922; EC 2.7.1.153]
PIK3CD (5293): phosphatidylinositol-4,5-bisphosphate 3-kinase catalytic subunit delta [K00922; EC 2.7.1.153]
PIK3R1 (5295): phosphoinositide-3-kinase regulatory subunit 1 [K02649]
PIK3R2 (5296): phosphoinositide-3-kinase regulatory subunit 2 [K02649]
PLCG1 (5335): phospholipase C gamma 1 [K01116; EC 3.1.4.11]
SHC3 (53358): SHC adaptor protein 3 [K06279, K17448]
PLCG2 (5336): phospholipase C gamma 2 [K05859; EC 3.1.4.11]
PRKCA (5578): protein kinase C alpha [K02677; EC 2.7.11.13]
PRKCB (5579): protein kinase C beta [K02677, K19662; EC 2.7.11.13, 2.7.11.13]
AXL (558): AXL receptor tyrosine kinase [K05115; EC 2.7.10.1]
PRKCG (5582): protein kinase C gamma [K02677, K19663; EC 2.7.11.13, 2.7.11.13]
MAPK1 (5594): mitogen-activated protein kinase 1 [K04371; EC 2.7.11.24]
MAPK3 (5595): mitogen-activated protein kinase 3 [K04371; EC 2.7.11.24]
PDGFC (56034): platelet derived growth factor C [K05450]
MAP2K1 (5604): mitogen-activated protein kinase kinase 1 [K04368; EC 2.7.12.2]
MAP2K2 (5605): mitogen-activated protein kinase kinase 2 [K04369; EC 2.7.12.2]
BAD (572): BCL2 associated agonist of cell death [K02158]
PTEN (5728): phosphatase and tensin homolog [K01110; EC 3.1.3.16, 3.1.3.48, 3.1.3.67]
BAX (581): BCL2 associated X, apoptosis regulator [K02159]
RAF1 (5894): Raf-1 proto-oncogene, serine/threonine kinase [K04366; EC 2.7.11.1]
BCL2 (596): BCL2 apoptosis regulator [K02161]
BCL2L1 (598): BCL2 like 1 [K04570]
RPS6 (6194): ribosomal protein S6 [K02991]
RPS6KB1 (6198): ribosomal protein S6 kinase B1 [K04688; EC 2.7.11.1]
RPS6KB2 (6199): ribosomal protein S6 kinase B2 [K04688; EC 2.7.11.1]
SHC1 (6464): SHC adaptor protein 1 [K06279]
SOS1 (6654): SOS Ras/Rac guanine nucleotide exchange factor 1 [K03099]
SOS2 (6655): SOS Ras/Rho guanine nucleotide exchange factor 2 [K03099]
SRC (6714): SRC proto-oncogene, non-receptor tyrosine kinase [K05704; EC 2.7.10.2]
BRAF (673): B-Raf proto-oncogene, serine/threonine kinase [K04365; EC 2.7.11.1]
STAT3 (6774): signal transducer and activator of transcription 3 [K04692]
TGFA (7039): transforming growth factor alpha [K08774]
VEGFA (7422): vascular endothelial growth factor A [K05448]
PDGFD (80310): platelet derived growth factor D [K05450]
PIK3R3 (8503): phosphoinositide-3-kinase regulatory subunit 3 [K02649]
EIF4E2 (9470): eukaryotic translation initiation factor 4E family member 2 [K03259]
NRG2 (9542): neuregulin 2 [K05456]

[Drugs]
Neratinib (USAN/INN); Ramucirumab (USAN); Osimertinib mesylate (USAN); Neratinib maleate; Vanucizumab (USAN/INN); Icotinib; Telisotuzumab (USAN); Telisotuzumab vedotin (USAN); Pemigatinib (JAN/USAN/INN); Trastuzumab deruxtecan (USAN/INN); Futibatinib (JAN/USAN/INN); Tesevatinib (USAN/INN); Tesevatinib tosylate (USAN); Mobocertinib succinate (JAN); Lazertinib (USAN/INN); Mecbotamab (USAN); Mecbotamab vedotin; Lazertinib mesylate (USAN); Aumolertinib (USAN/INN); Aumolertinib mesylate (USAN); Tigozertinib (USAN); Zongertinib (JAN/USAN/INN); Zipalertinib (JAN/USAN/INN); Silevertinib (USAN/INN)

[Related pathways]
MAPK signaling pathway; ErbB signaling pathway; mTOR signaling pathway; PI3K-Akt signaling pathway; Apoptosis; JAK-STAT signaling pathway; Pancreatic cancer; Glioma; Non-small cell lung cancer

[References]
Huang L and Fu L. Mechanisms of resistance to EGFR tyrosine kinase inhibitors. Acta Pharm Sin B 5:390-401 (2015) doi:10.1016/j.apsb.2015.07.001
Hrustanovic G et al. Mechanisms of resistance to EGFR targeted therapies. Cancer Biol Ther 14:304-14 (2013) doi:10.4161/cbt.23627
Lin Y et al. EGFR-TKI resistance in NSCLC patients: mechanisms and strategies. Am J Cancer Res 4:411-35 (2014)
Nguyen KS et al. Acquired resistance to epidermal growth factor receptor tyrosine kinase inhibitors in non-small-cell lung cancers dependent on the epidermal growth factor receptor pathway. Clin Lung Cancer 10:281-9 (2009) doi:10.3816/CLC.2009.n.039
Engelman JA and Janne PA. Mechanisms of acquired resistance to epidermal growth factor receptor tyrosine kinase inhibitors in non-small cell lung cancer. Clin Cancer Res 14:2895-9 (2008) doi:10.1158/1078-0432.CCR-07-2248
Ohashi K et al. Epidermal growth factor receptor tyrosine kinase inhibitor-resistant disease. J Clin Oncol 31:1070-80 (2013) doi:10.1200/JCO.2012.43.3912
Carrera S et al. Epidermal growth factor receptor tyrosine-kinase inhibitor treatment resistance in non-small cell lung cancer: biological basis and therapeutic strategies. Clin Transl Oncol 16:339-50 (2014) doi:10.1007/s12094-013-1143-9
Lin L and Bivona TG. Mechanisms of Resistance to Epidermal Growth Factor Receptor Inhibitors and Novel Therapeutic Strategies to Overcome Resistance in NSCLC Patients. Chemother Res Pract 2012:817297 (2012) doi:10.1155/2012/817297
Song X. Targeting PI3K/AKT/mTOR pathway and mutant EGFR to overcome resistance to tyrosine kinase inhibitors in mutant EGFR-mediated lung cancer Onco Reviews 1:13-19 (2013) doi:10.14259/or.v1i1.81
Chong CR and Janne PA. The quest to overcome resistance to EGFR-targeted therapies in cancer. Nat Med 19:1389-400 (2013) doi:10.1038/nm.3388
Wheeler DL et al. Understanding resistance to EGFR inhibitors-impact on future treatment strategies. Nat Rev Clin Oncol 7:493-507 (2010) doi:10.1038/nrclinonc.2010.97
Gonzalez de Castro D et al. Personalized cancer medicine: molecular diagnostics, predictive biomarkers, and drug resistance. Clin Pharmacol Ther 93:252-9 (2013) doi:10.1038/clpt.2012.237
Pao W and Chmielecki J. Rational, biologically based treatment of EGFR-mutant non-small-cell lung cancer. Nat Rev Cancer 10:760-74 (2010) doi:10.1038/nrc2947
Takezawa K et al. HER2 amplification: a potential mechanism of acquired resistance to EGFR inhibition in EGFR-mutant lung cancers that lack the second-site EGFRT790M mutation. Cancer Discov 2:922-33 (2012) doi:10.1158/2159-8290.CD-12-0108
Zhou BB et al. Targeting ADAM-mediated ligand cleavage to inhibit HER3 and EGFR pathways in non-small cell lung cancer. Cancer Cell 10:39-50 (2006) doi:10.1016/j.ccr.2006.05.024
Logue JS and Morrison DK. Complexity in the signaling network: insights from the use of targeted inhibitors in cancer therapy. Genes Dev 26:641-50 (2012) doi:10.1101/gad.186965.112
Costa C et al. The impact of EGFR T790M mutations and BIM mRNA expression on outcome in patients with EGFR-mutant NSCLC treated with erlotinib or chemotherapy in the randomized phase III EURTAC trial. Clin Cancer Res 20:2001-10 (2014) doi:10.1158/1078-0432.CCR-13-2233
Blakely CM and Bivona TG. Resiliency of lung cancers to EGFR inhibitor treatment unveiled, offering opportunities to divide and conquer EGFR inhibitor resistance. Cancer Discov 2:872-5 (2012) doi:10.1158/2159-8290.CD-12-0387
Wu X et al. AXL kinase as a novel target for cancer therapy. Oncotarget 5:9546-63 (2014) doi:10.18632/oncotarget.2542
Arteaga CL. HER3 and mutant EGFR meet MET. Nat Med 13:675-7 (2007) doi:10.1038/nm0607-675
